multiple organisms: enzymatic reactions outside pathways, EC 1.14 (part 2 of 4)

Source: MetaCyc

Reactions (part 2 of 4):
- L-leucine + 2 reduced [NADPH-hemoprotein reductase] + 2 oxygen => (E)-3-methylbutanal oxime + 2 oxidized [NADPH-hemoprotein reductase] + CO2 + 3 H2O (EC 1.14.14.M43; RXN-20853)
   enzyme: leucine n-monooxygenase / decarboxylase, gene not recorded
- (24S)-24-hydroxycholesterol + a reduced [NADPH-hemoprotein reductase] + oxygen => (24S)-cholest-5-ene-3β,7α,24-triol + an oxidized [NADPH-hemoprotein reductase] + H2O (EC 1.14.14.26; 1.14.13.99-RXN)
   enzyme: 24-hydroxycholesterol 7α-hydroxylase [Homo sapiens], encoded by CYP39A1 (Q9NYL5)
- cholesterol + 3 oxygen + 6 reduced  adrenodoxin + 6 H+ => pregnenolone + 4-methylpentanal + 4 H2O + 6 oxidized adrenodoxin (EC 1.14.15.6; 1.14.15.6-RXN)
   enzyme: Cholesterol side-chain cleavage enzyme, mitochondrial [Homo sapiens], encoded by CYP11A1 (P05108); located in membrane, mitochondrion
   enzyme: cholesterol monoxygenase, gene not recorded
- 2-(cystein-S-yl)-2-(1H-indol-3-yl)-acetonitrile + 2 oxygen + 2 reduced [NADPH-hemoprotein reductase] => camalexin + hydrogen cyanide + CO2 + 4 H2O + 2 oxidized [NADPH-hemoprotein reductase] (EC 1.14.19.52; RXN-18199)
   enzyme: camalexin synthase [Arabidopsis thaliana], encoded by CYP71B15 (At3g26830)
- 2-bromobenzoate + oxygen + NADH + H+ => catechol + CO2 + bromide + NAD+ (EC 1.14.12.13; RXN-10443)
   enzyme: 2-bromobenzoate 1,2-dioxygenase [Burkholderia cepacia], encoded by cbdB (Q51602) + cbdA (Q51601) + cbdC (Q51603)
- (+)-epi-isozizaene + 4 reduced ferredoxin [iron-sulfur] cluster + 2 oxygen + 4 H+ => albaflavenone + 4 oxidized ferredoxin [iron-sulfur] cluster + 3 H2O (EC 1.14.15.39; RXN-13194)
   enzyme: Bifunctional albaflavenone monooxygenase/terpene synthase [Streptomyces coelicolor], encoded by SCO5223
- (2E)-3-(4-hydroxyphenyl)-2-isocyanoprop-2-enoate + oxygen + H+ => paerucumarin + H2O (EC 1.14.18.M1; RXN-19271)
   enzyme: paerucumarin synthase [Pseudomonas aeruginosa], encoded by pvcC (PA2256)
- (3S,3'S)-astaxanthin + 2 NADH + 2 H+ + 2 oxygen <=> 2,3,2',3'-tetrahydroxy-β,β-carotene-4,4'-dione + 2 NAD+ + 2 H2O (EC 1.14.13.-; RXN-16438)
   enzyme: astaxanthin hydroxylase [Brevundimonas aurantiaca], encoded by crtG (Q0GXS3)
- 4-tyrosol + oxygen + FADH2 => 3-hydroxytyrosol + H2O + FAD + H+ (EC 1.14.14.-; RXN-14989)
   enzyme: 4-tyrosol 3-monooxygenase [Escherichia coli], encoded by hpaB (Q57160)
- lupeol + 3 reduced [NADPH-hemoprotein reductase] + 3 oxygen => betulinate + 3 oxidized [NADPH-hemoprotein reductase] + 4 H2O + H+ (EC 1.14.14.126; RXN-13507)
   enzyme: lupeol 28-monooxygenase [Catharanthus roseus], encoded by CYP716AL1 (I1TEM3)
   enzyme: lupeol 28-monooxygenase [Medicago truncatula], encoded by CYP716A12 (MTR_8g100135)
   enzyme: lupeol 28-monooxygenase [Vitis vinifera], encoded by CYP716A15 (VIT_11s0065g00130)
- a (2S)-flavan-4-one + 2-oxoglutarate + oxygen => a (2R,3R)-dihydroflavonol + succinate + CO2 (EC 1.14.11.9; 1.14.11.9-RXN)
   enzyme: flavanone 3-dioxygenase [Arabidopsis thaliana], encoded by F3H (At3g51240)
- (E)-6-(methylsulfanyl)hexanal oxime + oxygen + a reduced [NADPH-hemoprotein reductase] + glutathione => (E)-1-(glutathion-S-yl)-N-hydroxy-ω-(methylsulfanyl)hexan-1-imine + 2 H2O + an oxidized [NADPH-hemoprotein reductase] (EC 1.14.14.43; RXN-18164)
   enzyme: 6-methylthiohexanaldoxime monooxygenase [Arabidopsis thaliana], encoded by CYP83A1 (At4g13770)
- cholest-4-en-3-one + 3 oxygen + 6 reduced ferredoxin [iron-sulfur] cluster + 5 H+ => (25R)-3-oxocholest-4-en-26-oate + 4 H2O + 6 oxidized ferredoxin [iron-sulfur] cluster (EC 1.14.15.28; RXN-17649)
   enzyme: cholest-4-en-3-one C26 monooxygenase [(25R)-3-oxocholest-4-en-26-oate forming] [Mycobacterium tuberculosis], encoded by cyp142 (Rv3518c); located in inner membrane (sensu Actinobacteria), cell wall (sensu Actinobacteria)
- 3-methylphenol + a reduced [NADPH-hemoprotein reductase] + oxygen => toluquinol + an oxidized [NADPH-hemoprotein reductase] + H2O (EC 1.14.14.-; RXN-15472)
   enzyme: 3-methylphenol 4-hydroxylase [Aspergillus clavatus NRRL 1], encoded by patI (B9UJ99); located in endoplasmic reticulum lumen
- magnesium-protoporphyrin IX 13-monomethyl ester + 3 NADPH + 2 H+ + 3 oxygen => 3,8-divinyl protochlorophyllide a + 3 NADP+ + 5 H2O (EC 1.14.13.81; RXN-13191)
   enzyme: magnesium-protoporphyrin IX monomethyl ester [oxidative] cyclase [Synechocystis sp. PCC 6803], encoded by slr1780 + cycI (sll1214), slr1780 + acsF2 (sll1874)
   enzyme: Magnesium-protoporphyrin IX monomethyl ester [oxidative] cyclase, chloroplastic [Arabidopsis thaliana], encoded by CHL27 (At3g56940); located in thylakoid membrane, chloroplast inner membrane
   enzyme: Aerobic magnesium-protoporphyrin IX monomethyl ester [oxidative] cyclase [Rubrivivax gelatinosus], encoded by acsF (P0DJN9)
- β-amyrin + 3 reduced [NADPH-hemoprotein reductase] + 3 oxygen => 11-deoxoglycyrrhetinate + 3 oxidized [NADPH-hemoprotein reductase] + 4 H2O (EC 1.14.14.M32; RXN-19714)
   enzyme: β-amyrin 30-monooxygenase [Medicago truncatula], encoded by CYP72A63 (H1A981)
- [protein]-Nω,N'ω-dimethyl-L-arginine + 2 oxygen + 2 2-oxoglutarate => a [protein]-L-arginine + 2 succinate + 2 CO2 + 2 formaldehyde (EC 1.14.11.M17; RXN-20595)
   enzyme: [protein]-Nω,N'ω-dimethyl-L-arginine demethylase [Homo sapiens], encoded by KDM3A (Q9Y4C1); cofactors: Fe2+; located in cytoplasm, nuclear lumen, nucleus
   enzyme: [protein]-Nω,N'ω-dimethyl-L-arginine demethylase [Homo sapiens], encoded by KDM5C (P41229); located in cytosol, nuclear lumen, nucleus
   enzyme: [protein]-Nω,N'ω-dimethyl-L-arginine demethylase [Homo sapiens], encoded by KDM4A (O75164); located in cytosol, cytoplasm, nucleus, nucleolus
- (E)-4-(methylsulfanyl)butanal oxime + oxygen + a reduced [NADPH-hemoprotein reductase] + glutathione => (E)-1-(glutathion-S-yl)-N-hydroxy-ω-(methylsulfanyl)butan-1-imine + 2 H2O + an oxidized [NADPH-hemoprotein reductase] (EC 1.14.14.43; RXN-18161)
   enzyme: 4-methylthiobutanaldoxime monooxygenase [Arabidopsis thaliana], encoded by CYP83A1 (At4g13770)
- ent-cassa-12,15-diene + 3 reduced [NADPH-hemoprotein reductase] + 3 oxygen => ent-3β-hydroxycassa-12,15-dien-2-one + 3 oxidized [NADPH-hemoprotein reductase] + 4 H2O (EC 1.14.14.69; RXN-18943)
   enzyme: ent-cassadiene hydroxylase [Oryza sativa], encoded by CYP71Z7 (Os02g0570700)
- 3,8-divinyl chlorophyllide a + 2 oxygen + 2 NADPH + 2 H+ => chlorophyllide b2 + 3 H2O + 2 NADP+ (EC 1.14.13.122; RXN-21287)
   enzyme: chlorophyllide a oxygenase [Prochlorococcus marinus subsp. marinus str. CCMP1375], encoded by cao (Q7VC52)
- zeaxanthin + 2 NADH + 2 H+ + 2 oxygen => nostoxanthin + 2 NAD+ + 2 H2O (EC 1.14.13.-; RXN-14018)
   enzyme: zeaxanthin 2,2'-β-hydroxylase [Sphingomonas elodea], encoded by crtG (G5CN54)
   enzyme: enzyme [Brevundimonas sp. SD212], encoded by crtG (Q4W8A9)
   enzyme: enzyme [Brevundimonas vesicularis], encoded by crtG (Q0H2D8)
- (S)-β-macrocarpene + 3 reduced [NADPH-hemoprotein reductase] + 3 oxygen => zealexin A1 + 3 oxidized [NADPH-hemoprotein reductase] + 4 H2O + H+ (EC 1.14.14.160; RXN-19639)
   enzyme: zealexin A1 synthase [Zea mays], encoded by CYP71Z18 (ZEAMMB73_Zm00001d014134)
- (E)-(indol-3-yl)acetaldehyde oxime + oxygen + a reduced [NADPH-hemoprotein reductase] + glutathione => (E)-1-(glutathion-S-yl)-N-hydroxy-2-(1H-indol-3-yl)ethan-1-imine + 2 H2O + an oxidized [NADPH-hemoprotein reductase] (EC 1.14.14.45; RXN-18158)
   enzyme: (E)-indol-3-ylacetaldoxime N-monooxygenase [Arabidopsis thaliana], encoded by CYP83B1 (At4g31500)
- pentalenolactone D + 2 2-oxoglutarate + 2 oxygen => pentalenolactone F + 2 succinate + 2 CO2 + H2O (EC 1.14.11.36; RXN-13751)
   enzyme: Pentalenolactone F synthase [Streptomyces exfoliatus], encoded by penD (E3VWK4)
- 5β-cholestane-3α,7α,12α-triol + 6 reduced  adrenodoxin + 5 H+ + 3 oxygen => (25R)-3α,7α,12α-trihydroxy-5β-cholestan-26-oate + 6 oxidized adrenodoxin + 4 H2O (EC 1.14.15.15; RXN-13690)
   enzyme: 5-β-cholestane-3α,7α,12α-triol 27-hydroxylase [Rattus norvegicus], encoded by Cyp27a1 (P17178); inhibited by carbon monoxide, p-chloromercuribenzoate, 7,8-benzoflavone, aminoglutethimide; located in mitochondrial inner membrane
- stellata-2,6,19-triene + 3 reduced [NADPH-hemoprotein reductase] + 3 oxygen => stellatate + 3 oxidized [NADPH-hemoprotein reductase] + 4 H2O + H+ (EC 1.14.14.M35; RXN-19730)
   enzyme: stellata-2,6,19-triene monooxygenase, gene not recorded
- menaquinone-4 + 3 reduced [NADPH-hemoprotein reductase] + 3 oxygen => ω-carboxymenaquinone-4 + 3 oxidized [NADPH-hemoprotein reductase] + 4 H2O + H+ (EC 1.14.14.78; RXN-19676)
   enzyme: menaquinone-4 ω-hydroxylase [Homo sapiens], encoded by CYP4F2 (P78329)
- a [histone H3] N6,N6,N6-trimethyl-L-lysine-9 + 2 2-oxoglutarate + 2 oxygen => a [histone H3] N6-methyl-L-lysine-9 + 2 formaldehyde + 2 succinate + 2 CO2 (EC 1.14.11.66; RXN-20642)
   enzyme: [histone H3]-N6,N6,N6-trimethyl-L-lysine-9 demethylase [Homo sapiens], encoded by KDM4E (B2RXH2), KDM4B (O94953), KDM4D (Q6B0I6); cofactors: Fe2+; located in nucleus
   enzyme: [histone H3]-N6,N6,N6-trimethyl-L-lysine-9 demethylase [Homo sapiens], encoded by KDM4A (O75164); cofactors: Fe2+; located in cytosol, cytoplasm, nucleus, nucleolus
   enzyme: [histone H3]-N6,N6,N6-trimethyl-L-lysine-9 demethylase [Homo sapiens], encoded by KDM4C (Q9H3R0); cofactors: Fe2+; located in nucleus, nuclear lumen
- (E)-phenylacetaldehyde oxime + oxygen + a reduced [NADPH-hemoprotein reductase] => (R)-mandelonitrile + 2 H2O + an oxidized [NADPH-hemoprotein reductase] (EC 1.14.14.44; RXN-18096)
   enzyme: phenylacetaldehyde oxime monooxygenase [Prunus mume], encoded by CYP71AN24 (A0A068Q609)
- L-isoleucine + 2 oxygen + 2 reduced [NADPH-hemoprotein reductase] => (1E,2S)-2-methylbutanal oxime + 2 oxidized [NADPH-hemoprotein reductase] + CO2 + 3 H2O (EC 1.14.14.39; 1.14.13.117-RXN)
   enzyme: isoleucine N-monooxygenase, gene not recorded
- all-trans-4,4'-diapolycopene + 2 reduced unknown electron carrier + 2 oxygen => 4,4'-diapolycopene-4-al + 2 oxidized unknown electron carrier + 3 H2O (EC 1.14.99.44; RXN-18985)
   enzyme: 4,4'-diapolycopene oxygenase [Methylomonas sp. 16a], encoded by crtNb (Q4VKU9)
- levopimaradienol + 2 reduced [NADPH-hemoprotein reductase] + 2 oxygen => levopimaric acid + 2 oxidized [NADPH-hemoprotein reductase] + 3 H2O + H+ (EC 1.14.14.145; RXN-19784)
   enzyme: levopimaradienol hydroxylase [Pinus taeda], encoded by CYP720B1 (Q50EK6)
- 4-hydroxyprotoasukamycin + NADH + oxygen + H+ => asukamycin + NAD+ + H2O (EC 1.14.13.-; RXN-17360)
   enzyme: 4-hydroxyprotoasukamycin monooxygenase [Streptomyces nodosus subsp. asukaensis], encoded by asuE3 (D7P5X0); cofactors: FMN
- a (2R,3S,4S)-leucoanthocyanidin + 2-oxoglutarate + oxygen + H+ => an anthocyanidin with a 3-hydroxy group + succinate + CO2 + 2 H2O (EC 1.14.20.4; RXN-18385)
   enzyme: Leucoanthocyanidin dioxygenase [Arabidopsis thaliana], encoded by LDOX (At4g22880)
   enzyme: anthocyanidin synthase [Camellia sinensis], encoded by ANS (Q5MG47)
- ecdysone + a reduced [NADPH-hemoprotein reductase] + oxygen => 20-hydroxyecdysone + an oxidized [NADPH-hemoprotein reductase] + H2O (EC 1.14.99.22; RXN-18800)
   enzyme: ecdysone 20-monooxygenase [Bombyx mori], encoded by CYP314a1 (Q3LFR2)
- a 3β-hydroxy-4,4-dimethylsteroid + 3 oxygen + 3 NADH + 2 H+ => a 3β-hydroxy-4α-methylsteroid-4β-carboxylate + 3 NAD+ + 4 H2O (EC 1.14.13.246; RXN-20105)
   enzyme: 4β-methylsterol monooxygenase [Methylococcus capsulatus], encoded by sdmA (MCA1016); cofactors: a Rieske [2Fe-2S] iron-sulfur cluster
- 4,4-dimethyl-5α-cholest-7-en-3β-ol + 3 oxygen + 3 NADH + 2 H+ => 3β-hydroxy-4α-methyl-5α-cholest-7-ene-4β-carboxylate + 3 NAD+ + 4 H2O (EC 1.14.13.246; RXN-20099)
   enzyme: 4,4-dimethyl-5α-cholest-7-en-3β-ol 4β-monooxygenase [Methylococcus capsulatus], encoded by sdmA (MCA1016); cofactors: a Rieske [2Fe-2S] iron-sulfur cluster
- α-amyrin + 3 reduced [NADPH-hemoprotein reductase] + 3 oxygen => ursolate + 3 oxidized [NADPH-hemoprotein reductase] + 4 H2O + H+ (EC 1.14.14.126; RXN-13508)
   enzyme: α-amyrin 28-monooxygenase [Medicago truncatula], encoded by CYP716A12 (MTR_8g100135)
   enzyme: α-amyrin 28-monooxygenase [Vitis vinifera], encoded by CYP716A15 (VIT_11s0065g00130)
   enzyme: α-amyrin 28-monooxygenase [Catharanthus roseus], encoded by CYP716AL1 (I1TEM3)
- protocatechuate + 2 bromide + 2 oxygen + 2 NADPH + 5 H+ => 3,5-dibromocatechol + CO2 + 4 H2O + 2 NADP+ (EC 1.14.19.55; RXN-19114)
   enzyme: 3,4-dihydroxybenzoate brominase (decarboxylating) [Marinomonas mediterranea MMB-1], encoded by bmp5 (Marme_4093); cofactors: FAD
   enzyme: 3,4-dihydroxybenzoate brominase (decarboxylating) [Pseudoalteromonas luteoviolacea 2ta16], encoded by bmp5 (PL2TA16_01239); cofactors: FAD
   enzyme: 3,4-dihydroxybenzoate brominase (decarboxylating) [Hormoscilla spongeliae SP12], encoded by bmp5 (A0A1S6M1M2)
- (E)-5-(methylsulfanyl)pentanal oxime + oxygen + a reduced [NADPH-hemoprotein reductase] + glutathione => (E)-1-(glutathion-S-yl)-N-hydroxy-ω-(methylsulfanyl)pentan-1-imine + an oxidized [NADPH-hemoprotein reductase] + 2 H2O (EC 1.14.14.43; RXN-18165)
   enzyme: 5-methylthiopentanaldoxime monooxygenase [Arabidopsis thaliana], encoded by CYP83A1 (At4g13770)
- (+)-5-epi-aristolochene + 2 reduced [NADPH-hemoprotein reductase] + 2 oxygen => capsidiol + 2 oxidized [NADPH-hemoprotein reductase] + 2 H2O (EC 1.14.14.149; RXN-11908)
   enzyme: 5-epi-aristolochene-1,3-dihydroxylase [Nicotiana tabacum], encoded by CYP71D20 (Q94FM7)
- 1,4-dinitrobenzene + oxygen + NADH => 4-nitrocatechol + nitrite + NAD+ (EC 1.14.12.23; RXN-16801)
   enzyme: 1,4-dinitrobenzene 1,2-dioxygenase [Comamonas sp. JS765], encoded by nbzAb (Q8RTL5) + nbzAd (Q8RTL3) + nbzAc (Q8RTL4); cofactors: a Rieske [2Fe-2S] iron-sulfur cluster, FAD
   enzyme: nitroarene dioxygenase [Comamonas sp. JS765], encoded by nbzAa
- a flavanone + 2 oxygen + 2 reduced [NADPH-hemoprotein reductase] => a 3',5'-dihydroxy isoflavanone + 2 H2O + 2 oxidized [NADPH-hemoprotein reductase] (EC 1.14.14.81; RXN-13192)
   enzyme: flavanoid 3',5'-hydroxylase [Catharanthus roseus], encoded by CYP75A8 (Q9ZRY0)
- ethionamide + 3 NADPH + 3 oxygen + 3 H+ => 2-ethyl-4-amidopyridine + 3 NADP+ + 3 H2O + sulfur dioxide (EC 1.14.13.-; RXN-18720)
   enzyme: ethionamide S-monooxygenase [Mycobacterium tuberculosis], encoded by mymA (Rv3083); located in cytosol, cell wall (sensu Actinobacteria)
   enzyme: ethionamide S-monooxygenase [Mycobacterium tuberculosis], encoded by ethA2 (O53622)
   enzyme: ethionamide S-monooxygenase [Mycobacterium tuberculosis], encoded by ethA (Rv3854c); cofactors: FAD; located in inner membrane (sensu Actinobacteria), cytosol, cell wall (sensu Actinobacteria)
- (+)-cis,trans-nepetalactol + 3 oxygen + 3 reduced [NADPH-hemoprotein reductase] => 7-deoxyloganetate + 4 H2O + 3 oxidized [NADPH-hemoprotein reductase] + H+ (EC 1.14.14.161; RXN-19643)
   enzyme: nepetalactol monooxygenase [Catharanthus roseus], encoded by CYP76A26 (Caros003676)
- [protein]-Nω,Nω-dimethyl-L-arginine + 2 oxygen + 2 2-oxoglutarate => a [protein]-L-arginine + 2 succinate + 2 CO2 + 2 formaldehyde (EC 1.14.11.M18; RXN-20597)
   enzyme: [protein]-Nω,Nω-dimethyl-L-arginine demethylase [Homo sapiens], encoded by KDM5C (P41229); located in cytosol, nuclear lumen, nucleus
   enzyme: [protein]-Nω,Nω-dimethyl-L-arginine demethylase [Homo sapiens], encoded by KDM4A (O75164); cofactors: Fe2+; located in cytosol, cytoplasm, nucleus, nucleolus
   enzyme: [protein]-Nω,Nω-dimethyl-L-arginine demethylase [Homo sapiens], encoded by KDM6B (O15054); located in nucleus
   enzyme: [protein]-Nω,Nω-dimethyl-L-arginine demethylase [Homo sapiens], encoded by KDM3A (Q9Y4C1); cofactors: Fe2+; located in cytoplasm, nuclear lumen, nucleus
- (E)-9-(methylsulfanyl)nonanal oxime + oxygen + a reduced [NADPH-hemoprotein reductase] + glutathione => (E)-1-(glutathion-S-yl)-N-hydroxy-ω-(methylsulfanyl)nonan-1-imine + an oxidized [NADPH-hemoprotein reductase] + 2 H2O (EC 1.14.14.43; RXN-18162)
   enzyme: 9-methylthiononanaldoxime monooxygenase [Arabidopsis thaliana], encoded by CYP83A1 (At4g13770)
- L-phenylalanine + 2 reduced [NADPH-hemoprotein reductase] + 2 oxygen => (E)-phenylacetaldehyde oxime + 2 oxidized [NADPH-hemoprotein reductase] + 3 H2O + CO2 (EC 1.14.14.40; RXN-4602)
   enzyme: L-phenylalanine N-monooxygenase [Arabidopsis thaliana], encoded by CYP79A2 (At5g05260)
   enzyme: L-phenylalanine N-monooxygenase [Prunus mume], encoded by CYP79D16 (A0A068Q7V0)
- 5β-cholestane-3α,7α-diol + 6 reduced  adrenodoxin + 5 H+ + 3 oxygen => (25R)-3α,7α-dihydroxy-5-β-cholestanate + 6 oxidized adrenodoxin + 4 H2O (EC 1.14.15.15; RXN-13713)
   enzyme: 5β-cholestane-3α,7α-diol 27-hydroxylase [Rattus norvegicus], encoded by Cyp27a1 (P17178); located in mitochondrial inner membrane
- 5-methyl-N-(4-nitrophenyl)thiophene-2-carboxamide + NADPH + oxygen + H+ => 5-methyl-N-(4-nitrophenyl)-1-oxo-1λ4-thiophene-2-carboxamide + NADP+ + H2O (EC 1.14.13.-; RXN-18716)
   enzyme: FAD-containing monooxygenase EthA [Mycobacterium tuberculosis], encoded by ethA (Rv3854c); located in inner membrane (sensu Actinobacteria), cytosol, cell wall (sensu Actinobacteria)
- ent-kaur-16-en-19-oate + 3 oxygen + 3 reduced [NADPH-hemoprotein reductase] => gibberellin A12 + 4 H2O + 3 oxidized [NADPH-hemoprotein reductase] + H+ (EC 1.14.14.107; RXN-13189)
   enzyme: ent-kaur-16-en-19-oate monooxygenase [Pisum sativum], encoded by KAO2 (Q84ZW0), KAO1 (Q84ZW1)
   enzyme: ent-kaur-16-en-19-oate monooxygenase [Gibberella fujikuroi], encoded by P450-1 (O74292)
   enzyme: ent-kaur-16-en-19-oate monooxygenase [Arabidopsis thaliana], encoded by KAO2 (At2g32440), KAO1 (At1g05160)
- β-carotene + 2 NADH + 2 H+ + 2 oxygen => (2S,2'S)-dihydroxy-all-trans-β-carotene + 2 NAD+ + 2 H2O (EC 1.14.15.-; RXN-14019)
   enzyme: β-carotene 2,2'-β-hydroxylase [Sphingomonas elodea], encoded by crtG (G5CN54)
- germacra-1(10),4,11(13)-trien-12-oate + oxygen + a reduced [NADPH-hemoprotein reductase] + H+ => (+)-costunolide (12,6α) + 2 H2O + an oxidized [NADPH-hemoprotein reductase] (EC 1.14.14.150; RXN-8971)
   enzyme: costunolide synthase, gene not recorded
   enzyme: germacrene A acid 6α-hydroxylase [Lactuca sativa], encoded by CYP71BL2 (F8S1I0)
- isofucosterol + oxygen + a reduced [NADPH-hemoprotein reductase] => (22α)-hydroxy-isofucosterol + H2O + an oxidized [NADPH-hemoprotein reductase] (EC 1.14.14.178; RXN-7877)
   enzyme: isofucosterol hydroxylase [Arabidopsis thaliana], encoded by CYP90B1 (At3g50660)
- (E)-phenylacetaldehyde oxime + oxygen + a reduced [NADPH-hemoprotein reductase] + glutathione => (Z)-1-(glutathion-S-yl)-N-hydroxy-2-phenylethan-1-imine + an oxidized [NADPH-hemoprotein reductase] + 2 H2O (EC 1.14.14.45; RXN-18159)
   enzyme: (E)-phenylacetaldehyde oxime N-monooxygenase [Arabidopsis thaliana], encoded by CYP83B1 (At4g31500)
- cholest-4-en-3-one + 6 reduced ferredoxin [iron-sulfur] cluster + 5 H+ + 3 oxygen => (25S)-3-oxocholest-4-en-26-oate + 6 oxidized ferredoxin [iron-sulfur] cluster + 4 H2O (EC 1.14.15.29; RXN-17644)
   enzyme: cholest-4-en-3-one 26-monooxygenase [Rhodococcus jostii], encoded by cyp125 (RHA1_ro04679); cofactors: heme b
   enzyme: cholest-4-en-3-one 26-monooxygenase [Mycobacterium tuberculosis], encoded by cyp125 (Rv3545c)
- a 12-hydroxyjasmonoyl-L-amino acid + 2 reduced [NADPH-hemoprotein reductase] + 2 oxygen => a 12-hydroxy-12-oxojasmonoyl-L-amino acid + 2 oxidized [NADPH-hemoprotein reductase] + 3 H2O + H+ (EC 1.14.14.49; RXN-18490)
   enzyme: 12-hydroxyjasmonoyl-L-amino acid 12-hydroxylase [Arabidopsis thaliana], encoded by CYP94C1 (At2g27690)
- a [histone H3] N6,N6-dimethyl-L-lysine-36 + 2 2-oxoglutarate + 2 oxygen => a [histone H3]-L-lysine-36 + 2 succinate + 2 formaldehyde + 2 CO2 (EC 1.14.11.27; RXN-13186)
   enzyme: [histone H3]-N6,N6-dimethyl-L-lysine-36 demethylase [Homo sapiens], encoded by KDM2A (Q9Y2K7); cofactors: Fe2+; located in nuclear lumen, nucleus
   enzyme: [histone H3]-N6,N6-dimethyl-L-lysine-36 demethylase [Homo sapiens], encoded by KDM2B (Q8NHM5); cofactors: Fe2+; located in nucleolus, nucleus
- a [histone H3] N6,N6,N6-trimethyl-L-lysine-36 + 2 2-oxoglutarate + 2 oxygen => a [histone H3] N6-methyl-L-lysine-36 + 2 formaldehyde + 2 succinate + 2 CO2 (EC 1.14.11.69; RXN-20643)
   enzyme: [histone H3]-N6,N6,N6-trimethyl-L-lysine-36 demethylase [Homo sapiens], encoded by KDM4B (O94953); cofactors: Fe2+; located in nucleus
   enzyme: [histone H3]-N6,N6,N6-trimethyl-L-lysine-36 demethylase [Homo sapiens], encoded by KDM4A (O75164); cofactors: Fe2+; located in cytosol, cytoplasm, nucleus, nucleolus
   enzyme: [histone H3]-N6,N6,N6-trimethyl-L-lysine-36 demethylase [Homo sapiens], encoded by KDM4C (Q9H3R0); cofactors: Fe2+; located in nucleus, nuclear lumen
- (E)-(4-hydroxyphenyl)acetaldehyde oxime + a reduced [NADPH-hemoprotein reductase] + oxygen => (S)-4-hydroxymandelonitrile + an oxidized [NADPH-hemoprotein reductase] + 2 H2O (EC 1.14.14.37; 1.14.13.68-RXN)
   enzyme: 4-hydroxyphenylacetaldehyde oxime monooxygenase [Sorghum bicolor], encoded by CYP71E1 (O48958); located in membrane
- 4,4'-diapolycopene-4-al + 2 reduced unknown electron carrier + 2 oxygen => 4,4'-diapolycopen-4,4'-dial + 2 oxidized unknown electron carrier + 3 H2O (EC 1.14.99.44; RXN-18989)
   enzyme: 4,4'-diapolycopene oxygenase [Methylomonas sp. 16a], encoded by crtNb (Q4VKU9)
- (+)-7-epi-12-hydroxyjasmonoyl-L-isoleucine + 2 reduced [NADPH-hemoprotein reductase] + 2 oxygen => (+)-7-epi-12-hydroxy-12-oxojasmonoyl-L-isoleucine + 2 oxidized [NADPH-hemoprotein reductase] + 3 H2O + H+ (EC 1.14.14.49; RXN-18487)
   enzyme: 12-oxojasmonoyl-L-isoleucine 12-hydroxylase [Arabidopsis thaliana], encoded by CYP94C1 (At2g27690)
- a [50S ribosomal subunit protein L16]-L-arginine81 + 2-oxoglutarate + oxygen => a [50S ribosomal subunit protein L16]-(3R)-3-hydroxy-L-arginine81 + succinate + CO2 (EC 1.14.11.47; RXN0-7090)
   enzyme: protein-arginine oxygenase [Escherichia coli], encoded by roxA (b1128); cofactors: Fe2+; located in cytosol
- β-amyrin + 2 oxygen + 2 reduced [NADPH-hemoprotein reductase] => 11-oxo-β-amyrin + 3 H2O + 2 oxidized [NADPH-hemoprotein reductase] (EC 1.14.14.152; RXN-12680)
   enzyme: β-amyrin 11-oxidase [Glycyrrhiza uralensis], encoded by CYP88D6 (B5BSX1)
- a [histone H3] N6,N6,N6-trimethyl-L-lysine-27 + 2 2-oxoglutarate + 2 oxygen => a [histone H3] N6-methyl-L-lysine-27 + 2 formaldehyde + 2 succinate + 2 CO2 (EC 1.14.11.68; RXN-20640)
   enzyme: [histone H3]-N6,N6,N6-trimethyl-L-lysine-27 demethylase [Homo sapiens], encoded by KDM6A (O15550); cofactors: Fe2+; located in nuclear lumen, nucleus
   enzyme: [histone H3]-N6,N6,N6-trimethyl-L-lysine-27 demethylase [Homo sapiens], encoded by KDM6C (O14607); cofactors: Fe2+
   enzyme: [histone H3]-N6,N6,N6-trimethyl-L-lysine-27 demethylase [Homo sapiens], encoded by KDM6B (O15054); located in nucleus
- a 2-methylthiocytosine32 in tRNA + 2-oxoglutarate + oxygen => a 2-thiocytosine32 in tRNA + formaldehyde + succinate + CO2 (EC 1.14.11.-; RXN-21236)
   enzyme: Alpha-ketoglutarate-dependent dioxygenase AlkB [Escherichia coli], encoded by alkB (b2212); located in cytosol
- L-valine + 2 oxygen + 2 reduced [NADPH-hemoprotein reductase] => (E)-2-methylpropanal-oxime + 2 oxidized [NADPH-hemoprotein reductase] + CO2 + 3 H2O (EC 1.14.14.38; 1.14.13.118-RXN)
   enzyme: valine N-monooxygenase, gene not recorded (protein isoleucine N-monooxygenase)
- a [glycerolipid]-adrenate + oxygen + 2 ferrocytochrome b5 + 2 H+ => a [glycerolipid]-(4Z,7Z,10Z,13Z,16Z)-docosapentaenoate + 2 ferricytochrome b5 + 2 H2O (EC 1.14.19.31; RXN-16111)
   enzyme: adrenoyl-lipid 4-desaturase [Rebecca salina], encoded by D4Des (A0PJ29)
- medermycin + oxygen + FMNH2 => mederrhodin A + H2O + FMN + H+ (EC 1.14.14.-; RXN-18117)
   enzyme: medermycin 6-monooxygenase, gene not recorded (protein ActVA-5)
   enzyme: enzyme [Streptomyces coelicolor], encoded by actVA-5
- dibenzothiophene + 2 FMNH2 + 2 oxygen <=> dibenzothiophene-5,5-dioxide + 2 FMN + 2 H2O + 2 H+ (EC 1.14.14.21; RXN-17496)
   enzyme: Dibenzothiophene monooxygenase [Rhodococcus sp. IGTS8], encoded by dszC (P54998)
- isopimara-7,15-dienol + 2 reduced [NADPH-hemoprotein reductase] + 2 oxygen => isopimarate + 2 oxidized [NADPH-hemoprotein reductase] + 3 H2O + H+ (EC 1.14.14.145; RXN-19785)
   enzyme: isopimaradienol hydroxylase [Pinus taeda], encoded by CYP720B1 (Q50EK6)
- hydroxyacetone + oxygen + NADPH => acetate + formaldehyde + H2O + NADP+ (EC 1.14.13.M34; RXN-8633)
   enzyme: acetol monooxygenase, gene not recorded; inhibited by carbon monoxide, Cu2+
- 2 L-arginine + 3 reduced flavodoxin + 4 oxygen => 2 L-citrulline + 2 nitric oxide + 3 oxidized flavodoxin + 4 H2O + 2 H+ (EC 1.14.14.47; RXN-13568)
   enzyme: nitric-oxide synthase (flavodoxin) [Bacillus subtilis], encoded by nosA (BSU07630); cofactors: a tetrahydrobiopterin
- a 1H-pyrrole-2-carbonyl-[Bmp1 prolyl-carrier protein] + 3 bromide + 3 oxygen + 3 FADH2 => a 3,4,5-tribromo-1H-pyrrole-2-carbonyl-[Bmp1 prolyl-carrier protein] + 6 H2O + 3 FAD (EC 1.14.19.57; RXN-19072)
   enzyme: pyrrol-2-yl(carbonyl)-[peptidyl-carrier protein] brominase [Pseudoalteromonas luteoviolacea 2ta16], encoded by bmp2 (PL2TA16_01236)
